Coenzyme F0 biosynthesis in Methanobrevibacter smithii (strain ATCC 35061 / DSM 861 / OCM 144 / PS)

Class: Cofactor biosynthesis

Member: 7,8-didemethyl-8-hydroxy-5-deazariboflavin synthase, gene cofG (Msm_1035), UniProt A5UM12, EC 4.3.1.32
  5-amino-5-(4-hydroxybenzyl)-6-(D-ribitylimino)-5,6-dihydrouracil + S-adenosyl-L-methionine = 7,8-didemethyl-8-hydroxy-5-deazariboflavin + 5'-deoxyadenosine + L-methionine + NH4(+) + H(+) [RHEA:55204]
  Cofactors: [4Fe-4S] cluster
  Function: Catalyzes the radical-mediated synthesis of 7,8-didemethyl-8-hydroxy-5-deazariboflavin from 5-amino-5-(4-hydroxybenzyl)-6-(D-ribitylimino)-5,6-dihydrouracil.
  Evidence for the pathway: by sequence model
